Inhibitor of nuclear factor kappa-B kinase subunit beta (IKBKB, UniProt O14920)

Organism: Homo sapiens
EC: 2.7.11.10

Reactions catalysed:
NF-kappa-B inhibitor alpha => NF-kappa-B inhibitor alpha + Phosphate

Reactions it takes part in:
Inhibitor of nuclear factor kappa-B kinase subunit alpha + Inhibitor of nuclear factor kappa-B kinase subunit beta => Inhibitor of nuclear factor kappa-B kinase subunit alpha + Inhibitor of nuclear factor kappa-B kinase subunit beta + Phosphate; catalysed by RAC-alpha serine/threonine-protein kinase
Nuclear factor NF-kappa-B p105 subunit + Inhibitor of nuclear factor kappa-B kinase subunit beta => Nuclear factor NF-kappa-B p105 subunit; catalysed by Inhibitor of nuclear factor kappa-B kinase

Regulation:
[Mitogen-activated protein kinase kinase kinase 14:Mitogen-activated protein kinase kinase kinase 1] activates (+) [Dual specificity phosphatase 1:Inhibitor of nuclear factor kappa-B kinase subunit alpha:Elongator complex protein 1:Inhibitor of nuclear factor kappa-B kinase subunit beta:Inhibitor of nuclear factor kappa-B kinase]
[Dual specificity phosphatase 1:Inhibitor of nuclear factor kappa-B kinase subunit alpha:Elongator complex protein 1:Inhibitor of nuclear factor kappa-B kinase subunit beta:Inhibitor of nuclear factor kappa-B kinase] activates (+) [Nuclear factor NF-kappa-B p105 subunit:NF-kappa-B inhibitor alpha]

Function:
Acts as part of the IKK complex in the conventional pathway of NF-kappa-B activation and phosphorylates inhibitors of NF-kappa-B thus leading to the dissociation of the inhibitor/NF- kappa-B complex and ultimately the degradation of the inhibitor. Also phosphorylates NCOA3